STRADB: pathway-derived functional interactions
Reactome functional interaction network. Organism: Homo sapiens.

STRADB acts on [activation] BRSK1, BRSK2, MARK2, MARK4, SIK1, SIK2, SIK3, STK26.
STRADB acts on [catalysis] PRKAA1, PRKAA2, PRKAB1, PRKAB2, PRKAG1, PRKAG2, PRKAG3.
STRADB is acted on by [activation] PRKACA.
STRADB is functionally linked, without direction, to [same complex, shared input] CAB39, CAB39L, STK11.